SynGO synapse annotation of Syp
Organism: Mus musculus
Type: Gene Ontology causal activity model
Rationale: In this paper, the authors demonstrate impairment of short-term and long-term plasticity in synaptogyrin/synaptophysin double knockout (DKO) mice (Fig. 5C; Fig. 6C, Fig. 7 C-D): No changes in basal synaptic transmission were observed: CA3->CA1 EPSPs and paired-pulse facilitation (PPF) at all interpulse intervals, providing no evidence for a role of these proteins in exocytosis (but see PMID: 31090538) However, the study reveals significant impairment of short-term plasticity in DKO (Fig. 5C). Furthermore, posttetanic potentiation (PTP) in DKO and synaptogyrin 1 single KO is reduced by 50% (Fig. 6C), suggesting involvement in physiological PTP induction. Moreover, long-term plasticity (LTP) in response to tetanic field stimulation of Shaeffer collateral pathway is significantly reduced (Fig. 7). In order to exclude LTP impairment as a secondary consequence of reduced PTP, LTP is measured in voltage-pairing protocol, which confirms the observation. Thus, this data suggests involvement of the two proteins, synaptophysin I and synaptogyrin 1, in modulation of chemical synaptic transmission by an unknown mechanism.. Experimental description: Materials and Methods: Generation of Knockout Mice Electrophysiological Recordings Hippocampal slices (250-300 m) were prepared from 8- to 14- week-old control and mutant mice

Annotated activities:
1. activity of Syp [knockout, patch-clamp recording: PMID 10595519]
   part of: modulation of chemical synaptic transmission (occurs in Schaffer collateral - CA1 synapse) [PMID 10595519]

Gene products: Syp